Regulated operon: metA
Species: Bacillus subtilis 168
Database: DBTBS 4.1

Genes
Genes Synonyms Direction Genome position Function COG ID
metA metB + 2305378..2306283 COG1897E

Operon evidence: Genome analysis
Reference: Genbank L77246
Comments: An open reading frame was found in front of the second stem-loop.

Promoters

No Data

Terminator

Terminator sequence Absolute position Position from stop codon Free energy [kcal/mol] Downstream of
AGCCAGTGAATCGCTGGAAAGCGCATGCCACATTATTGTTTATGAAT
     >>>>>>>>>>    <<<<<<<<<<<<
2306194..2306219
-89..-64
-12.9
metA
CCAAGAAACTCCTTATGAATGGGACTAATTTTTCTTTT
         >>>>       <<<<
2306265..2306279
-18..-4
-5.0
metA
